Pentalenolactone biosynthesis in Streptomyces exfoliatus (Streptomyces hydrogenans)

Class: Antibiotic biosynthesis

Member: Pentalenene synthase, gene penA, UniProt Q55012, EC 4.2.3.7
  (2E,6E)-farnesyl diphosphate = pentalenene + diphosphate [RHEA:18081] PMID:12083921
  Cofactors: Mg(2+)
Member: Pentalenolactone F synthase, gene penD, UniProt E3VWK4, EC 1.14.11.36
  pentalenolactone D + 2 2-oxoglutarate + 2 O2 = pentalenolactone F + 2 succinate + 2 CO2 + H2O [RHEA:34579]
  Cofactors: Fe(2+)
  Regulation: Activated by ascorbate.
  Function: Catalyzes the Fe(2+) and alpha-ketoglutarate-dependent oxidation of pentalenolactone D to pentalenolactone F in the biosynthesis of pentalenolactone antibiotic. Also able to catalyze the oxidation of pentalenolactone D to pentalenolactone E.
  Evidence for the pathway: experimental (PMID:21250661)
Member: Pentalenolactone D synthase, gene penE, UniProt E3VWK3, EC 1.14.13.170
  1-deoxy-11-oxopentalenate + NADPH + O2 + H(+) = pentalenolactone D + NADP(+) + H2O [RHEA:34635] PMID:21250661
  Cofactors: FAD
  Evidence for the pathway: experimental (PMID:21250661)
Member: 1-deoxy-11-beta-hydroxypentalenate dehydrogenase, gene penF, UniProt E3VWK2, EC 1.1.1.340
  1-deoxy-11beta-hydroxypentalenate + NAD(+) = 1-deoxy-11-oxopentalenate + NADH + H(+) [RHEA:34559]
  Function: Catalyzes the oxidation of 1-deoxy-11-beta-hydroxypentalenic acid to 1-deoxy-11-oxopentalenic acid in the biosynthesis of pentalenolactone antibiotic.
Member: 1-deoxypentalenic acid 11-beta-hydroxylase, gene penH, UniProt E3VWK0, EC 1.14.11.35
  1-deoxypentalenate + 2-oxoglutarate + O2 = 1-deoxy-11beta-hydroxypentalenate + succinate + CO2 [RHEA:34619]
  Cofactors: Fe cation, L-ascorbate
Member: Pentalenolactone synthase, gene penM, UniProt E3VWJ9, EC 1.14.19.8
  pentalenolactone F + 2 reduced [2Fe-2S]-[ferredoxin] + O2 + 2 H(+) = pentalenolactone + 2 oxidized [2Fe-2S]-[ferredoxin] + 2 H2O [RHEA:34575] PMID:21284395
  Cofactors: heme
  Function: Catalyzes the final step in the biosynthesis of the sesquiterpenoid antibiotic pentalenolactone by mediating the oxidative rearrangement of pentalenolactone F to pentalenolactone.
  Evidence for the pathway: experimental (PMID:21284395)
